# CTP:D-fructose-6-phosphate 1-phosphotransferase
KEGG reaction R00767

Equation:
CTP + D-Fructose 6-phosphate <=> CDP + D-Fructose 1,6-bisphosphate

Compounds:
  CTP (C00063, C9H16N3O14P3)
  D-Fructose 6-phosphate (C00085, C6H13O9P)
  CDP (C00112, C9H15N3O11P2)
  D-Fructose 1,6-bisphosphate (C00354, C6H14O12P2)

Substrate-product pairs:
  CTP / CDP (RC00002)
  D-Fructose 6-phosphate / D-Fructose 1,6-bisphosphate (RC00017)

Enzymes:
  6-phosphofructokinase (EC 2.7.1.11)
